Pathway figure: Several flavonoid compounds also target the Fyn/Src signaling pathway
Paper: Signal Transduction and Molecular Targets of Selected Flavonoids. Ann M. Bode, et al. Antioxid Redox Signal. 2013 Jul 10;19(2):163-180. PMC3689254, F6
Text mining of the figure suggests these Homo sapiens genes: FYN, SRC, MT-CO2, PCNA, ATF2, STAT1

Caption: Several flavonoid compounds also target the Fyn/Src signaling pathway. The binding of flavonoids with Fyn, Src, and KC was competitive with ATP, suggesting an interaction with the ATP binding site. Cellular responses were varied and included reductions in UVB-induced AP-1 and NF-κB transactivation, COX2, PCNA, TNF-α, VEGF, and MMP-9 expression, Akt, MKK, p38, ATF-2, and STAT1 phosphorylation and in UVB-induced mouse skin tumorigenesis. MMP, matrix metallopeptidase; PCNA, proliferating cell nuclear antigen; TNF, tumor necrosis factor; UVB, ultraviolet B; VEGF, vascular endothelial growth factor.
